L-isoleucine biosynthesis in Bacteroides fragilis (strain YCH46)

Class: Amino-acid biosynthesis

Sub-pathway: L-isoleucine from 2-oxobutanoate
Step 3 of 4: Dihydroxy-acid dehydratase, gene ilvD (BF3763), UniProt Q64PS6, EC 4.2.1.9
  (2R)-2,3-dihydroxy-3-methylbutanoate => 3-methyl-2-oxobutanoate + H2O [RHEA:24809]
  (2R,3R)-2,3-dihydroxy-3-methylpentanoate => (S)-3-methyl-2-oxopentanoate + H2O [RHEA:27694]
  Cofactors: [2Fe-2S] cluster, Mg(2+)
  Evidence for the pathway: by sequence model
